Curated chemical-gene interactions, Comparative Toxicogenomics Database
Organism: Rattus norvegicus

The compound results in decreased expression of protein:
- Fos (PMID 18539009)

Interactions in context:
- the compound promotes the reaction [perfluorooctane sulfonic acid results in increased expression of ADARB1 mRNA] (PMID 30508566)
- the compound inhibits the reaction [[alpha-Amino-3-hydroxy-5-methyl-4-isoxazolepropionic Acid co-treated with aniracetam] results in increased expression of BDNF mRNA] (PMID 15287886)
- the compound inhibits the reaction [Capsaicin results in increased expression of FOS] (PMID 10401552)
- the compound inhibits the reaction [perfluorooctane sulfonic acid results in decreased expression of GRIA1 mRNA] (PMID 30508566)
- the compound inhibits the reaction [perfluorooctane sulfonic acid results in decreased expression of GRIP1 mRNA] (PMID 30508566)
- the compound inhibits the reaction [Estradiol results in increased expression of PPP1R9B protein] (PMID 17443789)
- the compound inhibits the reaction [domoic acid results in increased expression of WDR35 protein] (PMID 23289926)

Effects on cell and tissue processes:
- the compound results in decreased AMPA selective glutamate receptor signaling pathway, in Dorsal Raphe Nucleus, Serotonergic Neurons (PMID 27114535)
- the compound inhibits the reaction [Kainic Acid results in increased calcium-mediated signaling], in Oligodendroglia (PMID 15128855)
- the compound inhibits the reaction [[Oxygen deficiency co-treated with Glucose deficiency] results in increased calcium-mediated signaling], in Oligodendroglia (PMID 15128855)
- the compound inhibits the reaction [Kainic Acid results in increased cell death], in Oligodendroglia (PMID 15128855)
- the compound inhibits the reaction [[Oxygen deficiency co-treated with Glucose deficiency] results in increased cell death], in Oligodendroglia (PMID 15128855)
- the compound inhibits the reaction [Oxygen deficiency results in increased cell death], in Oligodendroglia (PMID 15128855)
- the compound inhibits the reaction [perfluoroundecanoic acid results in decreased cell growth], in Cerebellum, Neurons, Cells, Cultured (PMID 30144469)
- the compound inhibits the reaction [Rhodopsin results in increased evoked excitatory postsynaptic potential], in Dorsal Raphe Nucleus, Serotonergic Neurons (PMID 27114535)
- the compound inhibits the reaction [Rhodopsin results in increased evoked excitatory postsynaptic potential], in Dorsal Raphe Nucleus, GABAergic Neurons (PMID 27114535)
- the compound inhibits the reaction [[Rhodopsin results in increased positive regulation of AMPA receptor activity] which results in increased inorganic cation import across plasma membrane], in Dorsal Raphe Nucleus, Serotonergic Neurons (PMID 27114535)
- the compound inhibits the reaction [[Rhodopsin results in increased positive regulation of AMPA receptor activity] which results in increased inorganic cation import across plasma membrane], in Dorsal Raphe Nucleus, GABAergic Neurons (PMID 27114535)
- the compound inhibits the reaction [Kainic Acid results in increased monoatomic ion transport], in Cerebral Cortex, Oligodendroglia (PMID 15128855)
- the compound inhibits the reaction [Rhodopsin results in increased positive regulation of AMPA receptor activity], in Dorsal Raphe Nucleus, Serotonergic Neurons (PMID 27114535)
- the compound inhibits the reaction [Rhodopsin results in increased positive regulation of AMPA receptor activity], in Dorsal Raphe Nucleus, GABAergic Neurons (PMID 27114535)
- the compound inhibits the reaction [perfluorooctane sulfonic acid results in increased positive regulation of cytosolic calcium ion concentration], in Hippocampus, Neurons, Cells, Cultured (PMID 30508566)
- the compound inhibits the reaction [Rhodopsin results in increased positive regulation of inhibitory postsynaptic potential], in Dorsal Raphe Nucleus, Serotonergic Neurons (PMID 27114535)

Compound: 2,3-dioxo-6-nitro-7-sulfamoylbenzo(f)quinoxaline (MeSH C062865)
